C2CD5 (Homo sapiens): relations recorded in Comparative Toxicogenomics Database

C2CD5 is affected by (-)-epigallocatechin 3-gallate [PMID 22079256]; FR900359 [PMID 37730182]; N(alpha)-methyl-L-tryptophan [PMID 31054353]; Selenium [PMID 19244175]; all-trans-retinoic acid [PMID 33167477]; antimycin A [PMID 33512557]; aristolochic acid A [PMID 33212167]; atrazine [PMID 22378314]; azoxystrobin [PMID 33512557]; benzo[a]pyrene [PMID 20064835]; caffeine [PMID 35688186]; copper(II) sulfate [PMID 19549813]; coumarin [PMID 35688186]; cyclosporin A [PMID 20106945, 25562108]; deguelin [PMID 33512557]; dicrotophos [PMID 28302478]; fenpyroximate [PMID 33512557]; hydrogen peroxide [PMID 18951874, 20044591]; leflunomide [PMID 28988120]; menadione [PMID 20044591]; nickel atom [PMID 23195993]; paracetamol [PMID 21420995, 29067470, 33387578]; picoxystrobin [PMID 33512557]; potassium chromate [PMID 22079256]; pyrimidifen [PMID 33512557].
C2CD5 is affected by quercetin [PMID 21632981, 35688186]; silicon dioxide [PMID 25351596]; tebufenpyrad [PMID 33512557]; theophylline [PMID 18951874]; thifluzamide [PMID 33512557]; valproic acid [PMID 23179753, 29154799].